1D-myo-inositol (2,4,5) trisphosphate (cpd33945) in ModelSEED biochemistry

formula C6H9O15P3, charge -6, mass 414.049; SMILES O=P([O-])([O-])O[C@H]1[C@@H](O)[C@H](O)[C@@H](OP(=O)([O-])[O-])[C@H](OP(=O)([O-])[O-])[C@H]1O; InChIKey MMWCIQZXVOZEGG-LKPKBOIGSA-H

Synonyms: 1D-myo-inositol 2,4,5-triphosphate; D-myo-inositol (2,4,5) trisphosphate; D-Ins(2,4,5)P3; I(2,4,5)P3; Ins(2,4,5)P3

MetaCyc CPD-18902; ChEBI 177296

Formed in:
- H2O + 1D-myo-inositol (2,3,4,5) tetrakisphosphate <=> Phosphate + 1D-myo-inositol (2,4,5) trisphosphate (rxn44883)
Consumed in:
- H2O + 1D-myo-inositol (2,4,5) trisphosphate <=> Phosphate + 1D-myo-inositol (2,5) bisphosphate (rxn47028)